MNXR119168: reaction in the MetaNetX namespace

Reaction: 2-chloro-2-hydroxypropanoate = H(+) + pyruvate + chloride
Mass and charge balanced.
Compounds:
- 2-chloro-2-hydroxypropanoate (MNXM147722; metacycM:CPD-16051), C3H4ClO3, charge -1, SMILES CC(O)(Cl)C(=O)[O-]
- H(+) (MNXM1; mnx:PROTON), H, charge 1, SMILES [H+]
- pyruvate (MNXM23; chebi:15361), C3H3O3, charge -1, SMILES CC(=O)C(=O)[O-]
- chloride (MNXM735978; chebi:17996), Cl, charge -1, SMILES [Cl-]

The same reaction in each source database:
- MetaCyc RXN-15142: 2-chloro-2-hydroxypropanoate => pyruvate + chloride + H+
- ModelSEED rxn42373: 2-chloro-2-hydroxypropanoate = Pyruvate + H+ + Cl-
